Reaction: N,N-Dimethyl-4-nitrosoaniline + 1,2-Pentanediol <-> Unknown + 4-(Hydroxylamino)-N,N-dimethylaniline (SABIO-RK)

Rhodococcus erythropolis: NDMA-dependent alcohol dehydrogenase (EC 1.1.99.36).
  N,N-Dimethyl-4-nitrosoaniline + 1,2-Pentanediol => Unknown + 4-(Hydroxylamino)-N,N-dimethylaniline; rate law Allosteric feedback inhibition; pH 7, 20 °C; Vmax 3.333e-05 mol s^-1 g^-1, Ki(1,2-Pentanediol) 0.047 M, concentration(N,N-Dimethyl-4-nitrosoaniline) 2.8e-05 M, concentration(1,2-Pentanediol) 1e-06 to 0.2 M, Vmax/Km(1,2-Pentanediol) 165 s^-1 g^-1, Km(1,2-Pentanediol) 0.0002 M